An oligonucleotide-based cGAS agonist for cancer immunotherapy
Engineering cGAS-agonistic oligonucleotides as therapeutics and vaccine adjuvants for cancer immunotherapy. Shurong Zhou, et al. bioRxiv. 2023 Jul 13;NA(NA). PMC10369979, F1

A hairpin-shaped oligonucleotide, named Svg3, is engineered to selectively activate cGAS, and thereby eliciting type I IFN responses in mouse and human cells. Svg3 is readily loaded into well-established nanocarriers for efficient delivery into cells and, upon endosome escape, into cytosol where Svg3 binds to cytosolic cGAS. This results in cGAS-Svg3 phase separation and the formation of cGAS-Svg3 liquid-like droplets, in which cGAS is activated by Svg3 to trigger the activation of cGAS-STING signaling pathway and IFN-I responses. In tumor microenvironment, Svg3-loaded nanoparticles (NPs) reduced tumor immunosuppression and enhanced antitumor immunity. Intratumoral vaccination of Svg3 NPs dramatically potentiated the tumor immunotherapeutic efficacy of ICB in multiple syngeneic murine tumor models. Moreover, as an immunostimulant adjuvant co-loaded with peptide antigens in NPs (Svg3 + antigen) NPs, Svg3 potentiated the immunogenicity of peptide antigens to elicit antigen-specific T cell responses for potent tumor combination immunotherapy

Automatic matches of the figure's words to Homo sapiens gene names (unchecked): CGAS, NPS, IRF3
